7-Deoxyloganate (cpd08447) in ModelSEED biochemistry

formula C16H23O9, charge -1, mass 359.0; SMILES C[C@H]1CC[C@@H]2C(C(=O)[O-])=CO[C@@H](O[C@@H]3O[C@H](CO)[C@@H](O)[C@H](O)[C@H]3O)[C@@H]21; InChIKey DSXFHNSGLYXPNG-YDYVGBNJSA-M

Synonyms: (1S,4aS,7S,7aR)-1-(beta-D-glucopyranosyloxy)-7-methyl-1,4a,5,6,7,7a-hexahydrocyclopenta[c]pyran-4-carboxylate; 7-deoxyloganic acid

KEGG C11636; MetaCyc CPD-9981; ChEBI 76844

Formed in:
- Iridotrial => 7-Deoxyloganate (rxn15788)
- 7-deoxyloganetate + UDP-GLUCOSE <=> UDP + H+ + 7-Deoxyloganate (rxn25524, EC 2.4.1.-)
- UDP-glucose + 7-deoxyloganetate <=> UDP + H+ + 7-Deoxyloganate (rxn37411, EC 2.4.1.-, 2.4.1.323)
Consumed in:
- NADPH + O2 + H+ + 7-Deoxyloganate => H2O + NADP + Loganate (rxn04065, EC 1.14.13.74)
- S-Adenosyl-L-methionine + 7-Deoxyloganate <=> S-Adenosyl-homocysteine + Deoxyloganin (rxn25526, EC 2.1.1.-)
- O2 + 7-Deoxyloganate + Reduced flavin <=> H2O + H+ + Loganate + Flavin (rxn43337, EC 1.14.14.cm)
- O2 + 7-Deoxyloganate + reduced [NADPH--hemoprotein reductase] <=> H2O + H+ + Loganate + oxidized [NADPH--hemoprotein reductase] (rxn54316)